Relations of Homo sapiens ZNF233 in Comparative Toxicogenomics Database, through Pathway Commons
Gene-to-gene relations here were derived automatically, often by joining two papers through a shared chemical. They need not mean that one gene acts on the other.

ZNF233 has its expression controlled by NOG [PMID 27188386].
ZNF233 is affected by S-(1,2-dichlorovinyl)-L-cysteine [PMID 35811015]; aristolochic acid A [PMID 33212167]; benzo[a]pyrene [PMID 27901495]; bisphenol A [PMID 31715268]; dorsomorphin [PMID 27188386]; entinostat [PMID 27188386]; lead(0) [PMID 19921347]; methotrexate [PMID 24449571]; sunitinib [PMID 31533062]; temozolomide [PMID 31758290]; titanium dioxide [PMID 34973136]; urethane [PMID 28818685]; valproic acid [PMID 23179753, 25979313, 26272509, 27188386]; vorinostat [PMID 27188386]; zinc sulfate [PMID 16330358].